MNXR118238: RXN-13673.c

Reaction: (E)-4-hydroxynon-2-enal + glutathione = 3-(glutathion-S-yl)-4-hydroxynonanal
Mass and charge balanced.
EC numbers: 2.5.1.18 (glutathione transferase)

The same reaction in each source database:
- MetaCyc RXN-13673: glutathione + 4-hydroxy-2-nonenal => (glutathion-S-yl)-4-hydroxy-2-nonenal
- ModelSEED rxn37744 (RXN-13673.c): GSH + 4-hydroxy-2-nonenal = 4-hydroxy-2-nonenal-glutathione conjugate
